Resveratrol enhances HBV replication through activating Sirt1-PGC-1Alpha-PPARA pathway
Resveratrol enhances HBV replication through activating Sirt1-PGC-1α-PPARα pathway. Yixian Shi, et al. Sci Rep. 2016;6:24744. PMC4838842, F7

RSV treatment activates Sirt1, resulting in PGC-1α deacetylation which then coactivates PPARα/RXRα. The activated PPARα/RXRα complex then binds to peroxisome proliferator hormone Response Elements (PPREs) in HBV core promoter (Cp) to enhance HBV transcription, resulting in the increase of HBV DNA replication. In addition, fasting-induced HBV replication also shares the Sirt1- PGC-1α- PPARα/RXRα pathway.

Automatic matches of the figure's words to Homo sapiens gene names (unchecked): SIRT1, PPARA, CP
